# SPTBN4 mutation
KEGG variant 57731v1, Homo sapiens
Type: Loss of function
Gene: SPTBN4  spectrin beta, non-erythrocytic 4

Variations
  mutations; OmimVar: 606214

Networks
  Cytoskeleton in neurons (nt06541)
  IgSF CAM signaling (nt06546)

Diseases
  Congenital myopathy (H01810)

References
  Knierim E et al. A recessive mutation in beta-IV-spectrin (SPTBN4) associates with congenital myopathy, neuropathy, and central deafness. Hum Genet 136:903-910 (2017) PMID:28540413
